One lipid class (a kind of oxo-fatty acid), from SwissLipids.
SMILES: *C(CC(=O)[O-])=O

Name of this entry: 3-oxo fatty acids.